Bilirubin
Sus scrofa, Comparative Toxicogenomics Database, MeSH D001663

Interactions in context:
- Bilirubin inhibits the reaction [Excitatory Amino Acid Agents results in increased activity of CASP3 protein] (PMID 16371440)
- GH1 protein inhibits the reaction [Lipopolysaccharides results in increased abundance of Bilirubin] (PMID 9185964)
